TCEAL6 (transcription elongation factor A (SII)-like 6)
Signalling relations curated in SPIKE. Organism: Homo sapiens.

Upstream: ATM regulates (effect not stated) TCEAL6 by phosphorylation [Matsuoka 2007, PMID 17525332]